A compound

[Properties]
- Formula: C22H31NO2
- Exact mass: 341.2355
- Mol weight: 341.487

Name of this compound: Pregnenolone carbonitrile
KEGG compound C15637
Also called: 3beta-Hydroxy-20-oxo-5-pregnene-16alpha-carbonitrile; Pregnenolone-16alpha-carbonitrile; PCN

[Cross-references]
- CAS: 1434-54-4
- PubChem: 17396627
- ChEBI: 35591
- NIKKAJI: J303.918H
